Candidate Resistant Genes of Sand Pear (Pyrus pyrifolia Nakai) to Alternaria alternata Revealed by Transcriptome Sequencing
Candidate Resistant Genes of Sand Pear (Pyrus pyrifolia Nakai) to Alternaria alternata Revealed by Transcriptome Sequencing. Xiaoping Yang, et al. PLoS One. 2015;10(8):e0135046. PMC4546377, F6

Frame numbers (instead of the enzyme number) indicate the corresponding genes associated with this enzyme. The pathway includes a number of different enzymes formed by complex biochemical reactions. Genes associated with this pathway are marked with different colored boxes: the red box is up-regulated genes, the green box is down-regulated genes, and the blue box is both up-regulated and down-regulated genes.
